A drug

## Properties
Formula: C13H13ClN2O2S
Exact mass: 296.0386
Mol weight: 296.77

## Efficacy
Anticonvulsant

This drug is Ralitoline (USAN/INN).
KEGG drug D05694

## Cross-references
CAS: 93738-40-0
PubChem: 47207355
LigandBox: D05694
NIKKAJI: J33.165A
